# DNA ligase 4
KEGG ortholog K10777
Symbol: LIG4, DNL4
EC: 6.5.1.1

Reactions catalysed:
  ATP + DNA(n) + 5'-Phospho-DNA(m) <=> AMP + Diphosphate + DNA(n+m) (R00381)

Pathways:
  Non-homologous end-joining (map03450)

Diseases:
  Immunodeficiency associated with DNA repair defects (H00094)
  LIG4 syndrome (H02015)

Functional classification:
  KEGG Orthology (KO) > Brite Hierarchies > Protein families: genetic information processing > DNA repair and recombination proteins
  Enzymes > 6. Ligases > 6.5  Forming phosphoric-ester bonds > 6.5.1  Ligases that form phosphoric-ester bonds (only sub-subclass identified to date) > 6.5.1.1  DNA ligase (ATP)
  DNA repair and recombination proteins > Eukaryotic type > DSBR (double strand breaks repair) > NHEJ (non-homologous end-joining) > DNA Ligase 4 complex

Genes in model organisms:
  Homo sapiens (human): LIG4
  Mus musculus (house mouse): Lig4
  Drosophila melanogaster (fruit fly): DNAlig4
  Caenorhabditis elegans (nematode): lig-4
  Saccharomyces cerevisiae (budding yeast): DNL4
  Arabidopsis thaliana (thale cress): ATLIG4
  Rattus norvegicus (rat): Lig4
  Danio rerio (zebrafish): lig4
  Schizosaccharomyces pombe (fission yeast): lig4
  Oryza sativa japonica (Japanese rice): 9269006

Cross-references:
  GO: 0003910

References:
  Tseng HM and Tomkinson AE. A physical and functional interaction between yeast Pol4 and Dnl4-Lif1 links DNA synthesis and ligation in nonhomologous end joining. J Biol Chem 277:45630-7 (2002) doi:10.1074/jbc.M206861200
  Chen L et al. Interactions of the DNA ligase IV-XRCC4 complex with DNA ends and the DNA-dependent protein kinase. J Biol Chem 275:26196-205 (2000) doi:10.1074/jbc.M000491200
